MNXR195223: reaction in the MetaNetX namespace

Reaction: Albumin + diethylstilbestrol = Diethylstilbestrol-albumin complex
Not balanced or not checked.
Compounds:
- Albumin (MNXM1137504; sabiorkM:32257)
- diethylstilbestrol (MNXM737357; chebi:41922), C18H20O2, charge 0, SMILES CC/C(C1=CC=C(O)C=C1)=C(/CC)C1=CC=C(O)C=C1
- Diethylstilbestrol-albumin complex (MNXM1137505; sabiorkM:32258)

The same reaction in each source database:
- SABIO-RK 15845: Diethylstilbestrol + Albumin = Diethylstilbestrol-albumin complex
